Left side:
- 3-methylbutanoyl-CoA [isovaleryl-CoA(4−)]: CHEBI:57345; formula C26H40N7O17P3S, charge -4; SMILES CC(C)CC(=O)SCCNC(=O)CCNC(=O)[C@H](O)C(C)(C)COP(=O)([O-])OP(=O)([O-])OC[C@H]1O[C@@H](n2cnc3c(N)ncnc32)[C@H](O)[C@@H]1OP(=O)([O-])[O-]
- (R)-carnitine: CHEBI:16347; formula C7H15NO3, charge 0; SMILES C[N+](C)(C)C[C@H](O)CC(=O)[O-]
Right side:
- O-3-methylbutanoyl-(R)-carnitine [isovaleryl-L-carnitine]: CHEBI:70819; formula C12H23NO4, charge 0; SMILES CC(C)CC(=O)O[C@H](CC(=O)[O-])C[N+](C)(C)C
- CoA [coenzyme A(4−)]: CHEBI:57287; formula C21H32N7O16P3S, charge -4; SMILES CC(C)(COP(=O)([O-])OP(=O)([O-])OC[C@H]1O[C@@H](n2cnc3c(N)ncnc32)[C@H](O)[C@@H]1OP(=O)([O-])[O-])[C@@H](O)C(=O)NCCC(=O)NCCS
Reaction SMILES (left to right): CC(C)CC(=O)SCCNC(=O)CCNC(=O)[C@H](O)C(C)(C)COP(=O)([O-])OP(=O)([O-])OC[C@H]1O[C@@H](N2C=NC3=C2N=CN=C3N)[C@H](O)[C@@H]1OP(=O)([O-])[O-].C[N+](C)(C)C[C@H](O)CC(=O)[O-]>>CC(C)CC(=O)O[C@H](CC(=O)[O-])C[N+](C)(C)C.CC(C)(COP(=O)([O-])OP(=O)([O-])OC[C@H]1O[C@@H](N2C=NC3=C2N=CN=C3N)[C@H](O)[C@@H]1OP(=O)([O-])[O-])[C@@H](O)C(=O)NCCC(=O)NCCS
Status: approved, chemically balanced.

Enzymes curated in Swiss-Prot (4 proteins, 4 organisms):
- Homo sapiens (Human): CRAT, Carnitine O-acetyltransferase (P43155; physiological direction left-to-right; experimental; PMID:23485643)
- Columba livia (Rock dove): CRAT, Carnitine O-acetyltransferase (P52826; physiological direction left-to-right; by similarity)
- Mus musculus (Mouse): Crat, Carnitine O-acetyltransferase (P47934; physiological direction left-to-right; by similarity)
- Rattus norvegicus (Rat): Crat, Carnitine O-acetyltransferase (Q704S8; physiological direction left-to-right; by similarity)

Literature: PMID:23485643

These participants make up RHEA:44984: 3-methylbutanoyl-CoA + (R)-carnitine = O-3-methylbutanoyl-(R)-carnitine + CoA
Specific form of: (R)-carnitine + an acyl-CoA = an O-acyl-(R)-carnitine + CoA (RHEA:45068); a fatty acyl-CoA + (R)-carnitine = a fatty acyl-L-carnitine + CoA (RHEA:78751)
